Triosephosphate isomerase (gene TPI1, UniProt Q2QD07, HMDBP13283); also called TIM, Methylglyoxal synthase, Triose-phosphate isomerase

Organism: Gorilla gorilla gorilla
EC: 5.3.1.1, 4.2.3.3
Specific function: Triosephosphate isomerase is an extremely efficient metabolic enzyme that catalyzes the interconversion between dihydroxyacetone phosphate (DHAP) and D-glyceraldehyde-3-phosphate (G3P) in glycolysis and gluconeogenesis.It is also responsible for the non-negligible production of methylglyoxal a reactive cytotoxic side-product that modifies and can alter proteins, DNA and lipids.
Domains: TIM (PF00121)

Reactions:
Glyceraldehyde 3-phosphate = Dihydroxyacetone phosphate (experimental data; R01015)

Pathways:
Biosynthesis of amino acids (map01230); Carbon metabolism (map01200); Fructose and mannose metabolism (map00051); gluconeogenesis; glycolysis; Glycolysis / Gluconeogenesis (map00010); Inositol phosphate metabolism (map00562)

Gene Ontology:
Biological process: gluconeogenesis; glycolysis; methylglyoxal biosynthetic process; glycerol catabolic process; glyceraldehyde-3-phosphate biosynthetic process
Cellular component: cytosol
Molecular function: protein homodimerization activity; triose-phosphate isomerase activity; methylglyoxal synthase activity

References:
PMID 16201836